1-Hydroxypyrene-6,7-oxide <=> 1,6-Dihydroxypyrene
KEGG reaction R09172

Equation
1-Hydroxypyrene-6,7-oxide <=> 1,6-Dihydroxypyrene

Compounds
- 1,6-Dihydroxypyrene (C18263, C16H10O2)
- 1-Hydroxypyrene-6,7-oxide (C18265, C16H10O2)

Substrate-product pairs
- 1,6-Dihydroxypyrene / 1-Hydroxypyrene-6,7-oxide (RC01446)

Pathways
- Polycyclic aromatic hydrocarbon degradation (map00624)
- Microbial metabolism in diverse environments (map01120)

Comment
- non-enzymatic
